A KEGG ortholog group

Pathways
  Spliceosome (map03040)

Diseases
  Retinitis pigmentosa (H00527)

Functional classification
  KEGG Orthology (KO) > Brite Hierarchies > Protein families: genetic information processing > Spliceosome
  Spliceosome > Complex B > U4/U6.U5 tri-snRNP components > U4/U6 snRNP specific factors

Name of this ortholog: U4/U6 small nuclear ribonucleoprotein PRP3
KEGG ortholog K12843
Symbol: PRPF3, PRP3

Genes in model organisms
  Homo sapiens (human): PRPF3
  Mus musculus (house mouse): Prpf3
  Drosophila melanogaster (fruit fly): Prp3
  Caenorhabditis elegans (nematode): prp-3
  Saccharomyces cerevisiae (budding yeast): PRP3
  Arabidopsis thaliana (thale cress): AT1G28060, AT3G55930
  Rattus norvegicus (rat): Prpf3
  Danio rerio (zebrafish): prpf3
  Schizosaccharomyces pombe (fission yeast): prp3
  Oryza sativa japonica (Japanese rice): 4346506

References
  Anthony JG et al. The yeast Prp3 protein is a U4/U6 snRNP protein necessary for integrity of the U4/U6 snRNP and the U4/U6.U5 tri-snRNP. RNA 3:1143-52 (1997) PMID:9326489
